The Computationally Designed Transmembrane Protein Pore (CD-TMPP) Family (TC 1.D.139)

Transporter Classification Database family. Class 1: Channels/Pores; subclass 1.D: Non-Ribosomally Synthesized Channels.

The Computationally Designed Transmembrane Protein Pore (CD-TMPP) Family The de novo design of stable, well-defined transmembrane protein pores that are capable of conducting ions selectively or are large enough to enable the passage of small-molecule fluorophores has been achieved (Xu et al. 2020). Thus, computational designed protein pores formed by two concentric rings of alpha-helices that are stable and monodisperse in both their water-soluble and their transmembrane forms has been reported by Xu et al. 2020. Crystal structures of the water-soluble forms of a 12-helical pore and a 16-helical pore closely match the computational design models. Patch-clamp electrophysiology experiments showed that the transmembrane form of the 12-helix pore enables the passage of ions across the membrane with high selectivity for potassium over sodium; ion passage is blocked by specific chemical modifications at the pore entrance. When incorporated into liposomes using in vitro protein synthesis, the transmembrane form of the 16-helix pore-but not the 12-helix pore enabled the passage of biotinylated Alexa Fluor 488. A cryo-EM structure of the 16-helix transmembrane pore closely matched the design model. The ability to produce structurally and functionally well-defined transmembrane pores opens the door to the creation of designer channels and pores for a wide variety of applications.